Curated chemical-gene interactions, Comparative Toxicogenomics Database
Organism: Homo sapiens

Interactions in context:
- the compound inhibits the reaction [Lipopolysaccharides results in increased secretion of IL10 protein] (PMID 17377406)
- the compound inhibits the reaction [Lipopolysaccharides results in increased secretion of IL1RN protein] (PMID 17377406)
- LIPE protein results in increased hydrolysis of the compound (PMID 16741517)
- PLIN3 protein inhibits the reaction [LIPE protein results in increased hydrolysis of the compound] (PMID 16741517)
- PLIN3 protein inhibits the reaction [PNPLA4 protein results in increased hydrolysis of the compound] (PMID 16741517)
- PNPLA4 protein results in increased hydrolysis of the compound (PMID 16741517)

Effects on cell and tissue processes:
- the compound results in increased cell differentiation, in Granulocyte Precursor Cells (PMID 2388471)
- the compound affects cholesterol metabolic process, in Serum (PMID 22421054)
- the compound affects triglyceride metabolic process, in Serum (PMID 22421054)

Compound: retinol palmitate (MeSH C014794)
